Pathway figure: The cellular mechanisms in endothelial cells mediating the antiangiogenic and capillary barrier actions of 2-ME
Paper: Potential Vascular Actions of 2-Methoxyestradiol. Raghvendra K. Dubey, et al. Trends Endocrinol Metab. ;20(8):374-379. PMC2761235, F4

Caption: Schematic representation of the cellular mechanisms in endothelial cells mediating the antiangiogenic and capillary barrier actions of 2-ME. (i) Disruption of tubulin dynamics by 2-ME inhibits cellular accumulation of hypoxia-induced factor-1α (HIF-1α), thereby inhibiting its translocation to the nucleus and resulting in inhibition of transcription and secretion of angiogenic factors like vascular endothelial growth factor-1 (VEGF-1). Decreased generation of VEGF-1 and Fms-like tyrosine kinase-1 (sFLT-1) protects against endothelial cell proliferation, migration and survival as well as endothelial barrier dysfunction. 2-ME can also induce antiangiogenic effects by causing endothelial cell apoptosis. (ii) 2-ME can generate reactive oxygen species (ROS) via activating c-Jun N-terminal kinase (JNK) or directly interacting with mitochondria to stimulate caspase-3 leading to apoptosis. (iii) 2-ME can also trigger apoptosis by upregulating the extrinsic pathway by increasing the expression of death receptor (DR5) and activating caspase-8. The collective effects of these mechanisms are protection against endothelial barrier disruption and capillary leak, inhibition of angiogenic activity and neovascularisation, and potential protection against tumor progression, plaque development, pulmonary hypertension, obesity, pre-eclampsia, renal disease, eye disease, endometriosis and rheumatoid arthritis. ↓, inhibition; ↑, increase; ------- hypothesized effects.
